The Type IV (Conjugal DNA-Protein Transfer or VirB) Secretory Pathway (IVSP) Family (TC 3.A.7)
============================================================

Transporter Classification Database family. Class 3: Primary Active Transporters; subclass 3.A: P-P-bond-hydrolysis-driven transporters.

Protein complexes of the IVSP family consist of multiple subunits that span the two membranes of the Gram-negative bacterial cell envelope and export proteins or single stranded DNA-protein complexes out of the cell and into the cytoplasm of a recipient cell or into the medium (Llosa and O'Callaghan 2004; Saier, 2007). These systems are very promiscuous, being capable of transporting DNA-protein complexes into other bacteria, yeast and plants. The VirB system of agrobacterial species is specifically designed to transfer T-DNA into plant cells, but it can also transfer the IncQ plasmid RSF1010 into plant cells and into other agrobacterial cells. The various Inc systems are designed to mediate plasmid transfer from the donor bacterium to a recipient bacterium. While additional proteins may be required for the complete transfer process, proteins of the VirB system (VirB2-11 and VirD4) appear to be the primary ones involved in export from the cytoplasm across the two membranes of the agrobacterial envelope. VirB1 is a lytic transglycosylase involved in the local remodeling of the peptidoglycan. A type IV secretion system transport signal is present at the C terminus of VirD2 and it is necessary for virulence (van Kregten et al., 2009). This suggests a role for VirD2 as a pilot protein driving translocation of the T-strand. The overall archetecture of the Type IVa pilus has been determined (Chang et al. 2016).

T4SSs have undergone extensive modular evolution through recombination, and the resulting mosaicism complicates phylogeny-based classification. Alvarez-Martinez and Christie (2009) classify T4SSs on the basis of function as conjugation machines, effector translocators, or DNA release/uptake systems, but this approach has its limitations, because conjugation systems also translocate protein substrates independently of DNA, and some effector translocator systems also conjugatively transfer DNA to target cells. Recent work suggests that all prokaryotic T4SSs possess several common mechanistic features, and many have also acquired novel properties for specialized purposes (Alvarez-Martinez and Christie, 2009). Interestingly, conjugation in the cytoplasm and vacuoles of eukaryotic cells has been demonstrated (Lim et al., 2008).

VirB1 consists of two domains. The C-terminal third of the protein, VirB1*, is cleaved from VirB1 and secreted to the outside of the bacterial cell. Both domains are required for wild-type virulence. VirB1* is essential for the formation of the T pilus, a subassembly of the IVSP complex, composed of processed and cyclized VirB2 (major subunit) and VirB5 (minor subunit) (Zupan et al., 2007). Thus, VirB1 is a bifunctional protein required for IVSP assembly. The N-terminal lytic transglycosylase domain provides localized lysis of the peptidoglycan cell wall to allow insertion of the IVSP complex while the C-terminal VirB1* promotes T-pilus assembly through protein-protein interactions with T-pilus subunits.

The export process appears to be driven by ATP hydrolysis. Substrates transferred to the plant cell cytoplasm include VirE2, VirF and the VirD2-T-DNA complex. Two ATPases, VirB4, and VirB11, localized to the cytoplasmic side of the inner membrane, may energize the process. VirB4 together with VirB6 and VirB10 may comprise the integral membrane transport pore. VirB8, VirB9 and VirB10 may also span the cytoplasmic membrane as well as the periplasm and the outer membrane. The latter three proteins may connect the inner membrane complex with the outer membrane complex consisting of disulfide linked VirB7 and VirB9. Thus, a minimum of six proteins comprise the structural and catalytic elements of the bimembrane channel complex. Proteins covalently linked to the DNA may be recognized as a prelude to nucleoprotein complex transport. The VirE2 and VirF proteins of Agrobacterium tumefaciens have been shown to be transformed with the DNA to plants. VirB4, B8, B5 and B2 have been shown to interact. VirB4 interacts and stabilizes VirB8 and mediates incorporation of VirB5 and VirB2 into external pili (Yuan et al., 2005). VirB6 may function in T-pilus biogenesis and as a component of the IV SP apparatus. It interacts with VirB3 and VirB9 but not VirB4, 5 or 11. (Judd et al., 2005).

The twelve proteins of the vir-encoded T4SS can be divided into several subgroups: (1) the transfer pilus (T pilus) composed of VirB2 (the major pilin subunit), VirB5 (a minor pilin subunit), and VirB7 (a lipoprotein that may help anchor the pilus to the outer membrane); (2) the trans envelope proteins VirB6-VirB10; (3) three inner membrane-associated proteins with nucleotide binding domains (VirD4, VirB4, and VirB11), which likely energize transporter assembly or substrate translocation; and (4) proteins with additional specific or unknown functions such as (a) VirB1 (a two-domain protein with two proposed functions, peptidoglycan lysis to assemble the trans envelope core structure and plant interaction via the secreted VirB1 fragment VirB1*), (b) VirD4 (thought to couple the DNA substrate to its cognate T4SS transporter), and (c) VirB3, a pilin-like protein required for the assembly of the T-pilus and for T-DNA secretion. VirB3 has 2 TMSs with both ends in the cytoplasm (Mossey et al., 2010). Stabilization of VirB3 requires VirB4, VirB7 and VirB8 (Mossey et al., 2010).

The Agrobacterium tumefaciens VirB/D4 T4SS transfers oncogenic T-DNA to plant cells, transferred as a nucleoprotein T-complex with VirD2 as the pilot protein. As a derivative of plasmid conjugation systems, the VirB/D4 T4SS can also transfer certain mobilizable plasmids and bacterial proteins like VirE2 and VirF. A cytoplasmic VirD2-binding protein (VBP) is involved in the recruitment of the T-complex to the energizing components of the T4SS, including VirD4, VirB4, and VirB11 (Guo et al., 2007). VBP is also important for the recruitment of a conjugative plasmid to a different transfer system independent of VirB/D4. Thus, VBP functions as a recruiting protein that helps couple nucleoprotein substrates to the appropriate transport sites for conjugative DNA transfers (Guo et al., 2007).

Draper et al., 2006 have studied the VirB4 ATPase and its protein interactions. Both VirB4 and VirB11 are probably hexamers, and the C-terminus of VirB4 interacts with the N-terminus of VirB11 such that the VirB4 C-terminus stacks above VirB11 in the periplasm. VirB4 localizes to the membrane and periplasm, not cytoplasm. The C-terminus of VirB4 also interacts with VirB1, B8 and B10. These observations and others allowed Draper et al., 2006 to propose a structural model for the complex. Interestingly, VirB3-VirB6 and VirB8-VirB11, but not VirB7, are essential for mediating persistence of Brucella in the reticuloendothelial system (den Hartigh et al., 2008).

Agrobacterium tumefaciens VirB10 couples ATP consumption to substrate transfer through the VirB/D4 type IV secretion channel (TVSP) and also mediates biogenesis of the virB-encoded T pilus. Jakubowski et al., 2009 determined the functional importance of VirB10 domains denoted as the: (i) N-terminal cytoplasmic region, (ii) transmembrane (TM) alpha-helix, (iii) proline-rich region (PRR) and (iv) C-terminal beta-barrel domain.Their results indicated that VirB10 stably integrates into the IM, extends via its PRR across the periplasm, and interacts via its beta-barrel domain with the VirB7-VirB9 channel complex. Distinct domains of VirB10 regulate formation of the secretion channel or the T pilus (Jakubowski et al., 2009 ).

The VirB system of A. tumefaciens is related to (1) a natural competence (CAG; ComB) system in Helicobacter pylori, which may also be involved in transfer of virulence factors including the CagA antigen into host animal cells by a type IV secretion system, (2) the TraS/TraB system of the Pseudomonas aeruginosa conjugative plasmid, RP1, (3) the Ptl system, involved in secretion of pertussis toxin of Bordetella pertussis, (4) the trb system from plasmid pTiC58, one of three loci required for conjugal transfer of this Ti plasmid, (5) the Tra system of plasmid F in E. coli, and the Dot conjugative transfer/virulence system of Legionella pneumophila. Although members of the type IV secretion family share many characteristics, not all systems contain the same sets of genes. Thus, the VirB system of Ti plasmids and the trb system of RP4 have only six genes in common. The distantly related CAG system of H. pylori contains only 4 trb homologues, and the Dot system of L. pneumophila contains only 2 recognizable VirB homologues. Homologues of only one VirB protein, VirB10 (TrbI), are present in all known type IV secretion systems characterized.

Distant homologues of many components of the VirB type IV protein secretion system of Agrobacteria are involved in natural competence in Helicobacter pylori (Hofreuter et al., 2003). These proteins are the ComB2-B4 and ComB6-B10 proteins, distantly related to VirB2-B4 and VirB6-B10 of Agrobacteria. Other VirB constituents of Agrobacteria have not yet been identified or shown to be involved in competence (Karnholz et al., 2006).

Helicobacter pylori use a type IV secretion system to deliver CagA into eukaryotic cells to induce interleukin-8 secretion. This system has a filamentous surface organelle with a rigid needle covered by CagY, a VirB10 homologue. CagY also clusters in the outer membrane while a VirB7 homologue is found at the base of the organelle (Rohde et al., 2003). The structure resembles the needle-like structures of type III secretion systems (TC #3.A.6).

VirD4 of Agrobacteria and TrwB of the E. coli R388 conjugative system are known to play a role in DNA transfer. TrwB is an integral membrane protein (507 aas) with two N-terminal TMSs and a large C-terminal cytoplasmic domain of about 450 residues. It forms a hexameric structure with six equivalent monomers forming an almost spherical quaternary structure like the F1-ATPase (TC# 3.A.2) and a central channel, 20 Å in diameter (Gomis-Rüth et al., 2001). It has two domains, an α/β nucleotide-binding domain reminiscent of RecA and DNA ring helicases, and an all-α domain. It resembles the SpoIIIE family FtsK protein (TC# 3.A.12). Like these proteins, TrwB and VirD4 might energize (or contribute to the energization of transfer by 'pushing' the DNA through the conjugation pore). These proteins are very distantly related to the VirB4 ATPase of Agrobacteria.

The TraG (RP4), TraG or VirD4 (A. tumefaciens Ti plasmid), TraD(F) and HP0524 (H. pylori) components of type IV protein secretion systems have been shown to form oligomers and bind DNA without sequence specificity (Schröder et al., 2002). Although they exhibit NTP binding motifs, attempts to demonstrate NTP hydrolysis activity have been unsuccessful. TraG and the TraI relaxase of plasmid RP4 have been shown to interact. TraG of RP4 is a 650 residue transmembrane protein with 4 N-terminal TMSs in the first 150 residues of the protein and possibly as many as two additional TMSs in the large C-terminal, hydrophilic domain. The N- and C-termini are in the cytoplasm. Schröder et al. (2002) propose that these proteins form a multimeric transmembrane pore to which the relaxosome binds via TraG-DNA and TraG-TraI interactions. The complete system consists of sub-complexes (Krall et al., 2002; Ward et al., 2002).

The two pathogenic γ-proteobacteria, Legionella pneumophila and Coxiello burnetii, use a functionally homologous secretion system for pathogenesis. The prototype of this so-called type IVB secretion system is the L. pneumophila Icm/Dot system. The IncI plasmid Tra/Trb system (such as that of plasmid R64) is also of this IVB type. They are very sequence divergent from the type IVA system (Lammertyn and Anne, 2004; Segal et al., 2005). Twenty-five constituents of the Icm/Dot system have been identified although not all have been shown to be important for secretion.

The best characterized T4SS are the type IVA systems, which exhibit extensive similarity to the Agrobacterium VirB T4SS. In contrast, type IVB secretion systems share almost no sequence homology to the type IVA systems, are composed of approximately twice as many proteins, and remain largely uncharacterized. Type IVB systems include the Dot/Icm systems found in Legionella and Coxiella and the conjugative apparatus of IncI plasmids. Vincent et al., (2006) have reported the first extensive characterization of a type IVB system, the Legionella Dot/Icm secretion apparatus. A critical five-protein subassembly spans both bacterial membranes and comprises the core of the secretion complex. This transmembrane connection is mediated by protein dimer pairs consisting of two inner membrane proteins, DotF and DotG, which are able to independently associate with DotH/DotC/DotD in the outer membrane. The Legionella core subcomplex appears to be functionally analogous to the Agrobacterium VirB7-10 subcomplex, suggesting a conservation of the core subassembly in these evolutionarily distant type IV secretion machines.

Conjugative plasmids use a type IV ssDNA-protein translocase coupled to nucleoprotein complex (the relaxosome). TrwB is a membrane-bound homohexamer with a central pore. It hydrolyzes ATP with positive cooperativity with respect to ATP concentration and is a DNA-dependent ATPase (Tato et al., 2005). It may be the DNA-translocating motor.

Neisseria gonorrhoeae secretes chromosomal DNA via a modified type IV secretion system to the growth medium without a migration partner (Hamilton et al., 2005). The process of DNA donation for natural transformation of bacteria has been assumed to involve bacterial cell death. However, in Neisseria gonorrhoeae, mutations in three genes in the gonococcal genetic island (GGI) reduced the ability of a strain to act as a donor in transformation and to release DNA into the culture. The GGI has characteristics of a horizontally acquired genomic island and encodes homologues of type IV secretion system proteins. This model island could be integrated in strains not carrying the GGI and spontaneously excises from that site. The GGI was likely acquired and integrated into the gonococcal chromosome by site-specific recombination and may be lost by site-specific recombination or natural transformation. Mutations in six putative type IV secretion system genes were assayed for the ability to secrete DNA. Five of the mutations greatly reduced or completely eliminated DNA secretion. Thus, N. gonorrhoeae secretes DNA via a specific process. Donated DNA may be used in natural transformation, contributing to antigenic variation and the spread of antibiotic resistance (Hamilton et al., 2005).

As noted in the previous paragraphs, the Neisseria gonorrhoeae type IV secretion system secretes chromosomal DNA for natural transformation. Salgado-Pabon et al. showed that Tyr93 in TraI is required for DNA secretion while Asp120 is required for wild-type levels of DNA secretion. The TraI N-terminal region promotes membrane interaction. Possibly Tyr93 initiates DNA processing. Disruption of an inverted-repeat sequence eliminated DNA secretion, suggesting that this sequence may serve as the origin of transfer for chromosomal DNA secretion (Salgado-Pabon et al., 2007). The neisserial DNA binding components are PilQ and PilG (Lang et al., 2009).

Fronzes et al. (2009) reported the 15Å resolution cryo-electon microscopy structure of the core complex of a T4SS (IVSP) system. The core complex is composed of three proteins, VirB7, VirB9 and VirB10, each present in 14 copies and forming an approximately 1.1-megadalton two-chambered, double membrane-spanning channel. The structure is doubled-walled, with each compenent apparently spanning a large part of the channel. The complex is open on the cytoplasmic side and constricted on the extracellular side. Overall, the T4SS core complex structure is different in both architecture and compostion from the other known double membrane-spanning secretion system that has been structurally characterized.

The I and O layers insert in the inner and outer membrane, respectively. Chandran et al., 2009 solved the crystal structure of an approximately 0.6 MDa outer-membrane complex containing the entire O layer, the largest determined for an outer-membrane channel. VirB10 is the outer-membrane channel with a hydrophobic double-helical transmembrane region. This structure establishes VirB10 as the only known protein crossing both membranes of Gram-negative bacteria. Comparison of the cryo-electron microscopy (cryo-EM) and crystallographic structures points to conformational changes regulating channel opening and closing (Chandran et al., 2009).

Clostridium perfringen causes fatal human infections, such as gas gangrene, as well as gastrointestinal diseases in both humans and animals. Detailed molecular analysis of the tetracycline resistance plasmid pCW3 from C. perfringens has shown that it represents the prototype of a unique family of conjugative antibiotic resistance and virulence plasmids. Bannam et al. (2006) have identified the pCW3 replication region by deletion and transposon mutagenesis and showed that the essential rep gene encodes a basic protein with no similarity to any known plasmid replication proteins. An 11-gene conjugation locus containing 5 genes that encode putative proteins with similarity to proteins from the conjugative transposon Tn916 was identified, although the genes' genetic arrangements were different. Functional genetic studies demonstrated that two of the genes in this transfer clostridial plasmid (tcp) locus, tcpF and tcpH, were essential for the conjugative transfer of pCW3, and comparative analysis confirmed that the tcp locus was not confined to pCW3. The conjugation region was present on all known conjugative plasmids from C. perfringens, including an enterotoxin plasmid and other toxin plasmids. It seems that nonreplicating Tn916-like elements can evolve to become conjugation loci of replicating plasmids that carry major virulence genes or antibiotic resistance determinants.

In C. perfringens conjugative plasmids encode important virulence factors, such as toxins and resistance determinants. All of these plasmids carry a conjugation loci that consists of 11 genes: intP, tcpA to tcpJ (Bannam et al., 2008). Three proteins, TcpA, a potential coupling protein, TcpF, a putative ATPase that is similar to ORF15 from Tn916, and TcpH, which contains VirB6-like domains, are essential for conjugation in the prototype conjugative plasmid pCW3. To analyze the functional domains of TcpH, a putative structural component of the mating pair formation complex, deletion and site-directed mutants were constructed and analyzed (Teng et al., 2008). The N-terminal 581 residues and the conserved 242VQQPW246 motif were required for conjugative transfer. TcpH interactes with itself and TcpC. Analysis of tcpH mutants demonstrated that the region required for these interactions was also localized to the N-terminal 581 residues and that the function of the C-terminal region of TcpH was independent of protein-protein interactions. TcpH and TcpF were located at both cell poles of donor C. perfringens cells. The results provide evidence that TcpH is located in the cell membrane where it oligomerizes and interacts with TcpC to form part of the mating-pair formation complex, which is located at the cell poles and is closely associated with TcpF. TcpA, TcpC, TcpG and TcpH interact to form an essential part of the conjugation complex (Steen et al., 2009).

The ESAT-6 secretion pathway was first described for M. tuberculosis (see TC# 9.A.25). It has been proposed that at least two virulence factors, ESAT-6 (early secreted antigen target, 6 kDa) and CFP-10 (culture filtrate protein, 10 kDa), are secreted via this pathway in a Sec-independent manner (Berthet et al. 1998; Sørensen et al. 1995). Since this pathway was discovered in mycobacteria, it has become known as the Snm pathway (secretion in mycobacteria) (Converse and Cox 2005). The genes for ESAT-6 and CFP-10 are located in conserved gene clusters, which also encode proteins with domains that are conserved in FtsK- and SpoIIIE-like transporters. These conserved FtsK/SpoIIIE domains have been termed FSDs (Burts et al. 2005).

In other gram-positive bacteria, including S. aureus, B. subtilis, B. anthracis, C. acetobutylicum, and L. monocytogenes, homologues of ESAT-6 have been identified (Pallen 2002). The genes for these ESAT-6 homologues are also found in gene clusters that contain at least one gene for a membrane protein with an FSD. In S. aureus, two proteins, named EsxA and EsxB, have been identified that seem to be secreted via the ESAT-6 pathway (Burts et al. 2005). The esxA and esxB genes are part of a cluster containing six other genes for proteins that have been implicated in the translocation of EsxA and EsxB. These include the EsaB and EsaC proteins, with a predicted cytoplasmic location, as well as the predicted membrane proteins EsaA, EssA, EssB, and EssC, among which EssC contains an FSD. Mutations in essA, essB, or essC result in a loss of EsxA and EsxB production, which may be related to inhibition of the synthesis of these proteins or their folding into a protease-resistant conformation. All sequenced S. aureus strains contain this cluster of esa, ess, and esx genes, but it seems to be absent from S. epidermidis. Interestingly, the genes for EsxB and EsaC appear to be absent from the S. aureus MRSA252 strain. This implies that the ESAT-6 machinery of this strain may be required for the transport of only EsxA and perhaps a few other unidentified proteins. If so, EsaC would be dispensable for an active ESAT-6 pathway and might be specifically involved in the export of EsxB. Alternatively, the ESAT-6 pathway could be inactive in the S. aureus MRSA252 strain due to the absence of EsaC (Sibbald et al. 2006).

TC Blast searches revealed that only EssC shows considerable sequence identity with mycobacterial protein secretion systems (3.A.24). However EssA, B and C all show low sequence similarity with IVSP family members (3.A.7). Therefore, this secretion system is considered to belong to family 3.A.7. However, it is likely that 3.A.7 and 3.A.24 are distantly related. EssB, required for secretion of EsxA and EsxB via the ESAT-6 (WXG100-specific translocon) secretion system (COG4499), associates with the membrane in S. aureus but remains soluble when expressed in E. coli. It may oligomerize and interact with other membrane constituents of the secretion system (Chen et al. 2012). EsaD may be a constituent of the ESAT-6 secretory system (Anderson et al. 2011). The two homologous secreted dimeric proteins, EsxA and EsxB, are of known structure and may function as extracellular chaperones or adaptors, facilitating interactions with host cell receptor proteins (Sundaramoorthy et al. 2008).

Bacterial type IV coupling proteins (T4CPs) bind and mediate the delivery of DNA substrates through associated type IV secretion systems (T4SSs) (Whitaker et al. 2015). T4CPs consist of a transmembrane domain, a conserved nucleotide-binding domain (NBD) and a sequence-variable helical bundle called the all-alpha-domain (AAD). In the T4CP structural prototype, plasmid R388-encoded TrwB, the NBD assembles as a homohexamer resembling RecA and DNA ring helicases, and the AAD, which sits at the channel entrance of the homohexamer, is structurally similar to N-terminal domain 1 of recombinase XerD. Whitaker et al. 2015 defined the contributions of AADs from the Agrobacterium tumefaciens VirD4 and Enterococcus faecalis PcfC T4CPs to DNA substrate binding. AAD deletions abolished DNA transfer whereas production of the AADin otherwise wild-type donor strains diminished transfer of cognate, but not heterologous, substrates. Reciprocal swaps of AADs between PcfC and VirD4 abolished transfer of cognate DNA substrates, although strikingly, the VirD4-AADPcfC chimera supported transfer of a mobilizable MOBQ plasmid. Purified AADs from both T4CPs bound DNA substrates without sequence preference, but specifically bound cognate processing proteins required for cleavage at origin-of-transfer sequences. The soluble domains of VirD4 or PcfC lacking their AADs neither exerted negative dominance in vivo nor specifically bound cognate processing proteins in vitro. Probably the T4CP AADs contribute to DNA substrate selection through binding of associated processing proteins. Furthermore, MOBQ plasmids have evolved a docking mechanism that bypasses the AAD substrate discrimination checkpoint, which might account for their capacity to promiscuously transfer through many different T4SSs. It seems that a helical bundle (the all-alpha-domain (AAD) of T4SS receptors functions as a substrate specificity determinant. AADs from two substrate receptors, Agrobacterium tumefaciens VirD4 and Enterococcus faecalis PcfC, bind DNA without sequence or strand preference but specifically bind the cognate relaxases responsible for nicking and piloting the transferred strand through the T4SS. Possibly interactions of receptor AADs with DNA processing factors constitutes the basis for selective coupling of mobile DNA elements with type IV secretion channels (Whitaker et al. 2015).

Coupling proteins are present in all conjugative systems, but are also parts of many T4SSs involved in bacterial virulence, where they are required for protein translocation only. They may play a major role in substrate recruitment. Increasing evidence supports also a role in signal transmission leading to activation of secretion (Llosa and Alkorta 2017). Many conjugative coupling proteins are of the VirD4 protein family. Their conserved features include a nucleotide-binding domain, essential for substrate translocation, a C-terminal domain involved in substrate interactions, and a transmembrane domain, anchoring them to the inner membrane. Purified soluble deletion mutants display ATP hydrolysis activity and non-specific DNA binding. The versatile T4SS nanomachine plays roles in bacterial pathogenesis and the propagation of antibiotic resistance determinants throughout microbial populations. In addition to paradigmatic DNA conjugation machineries, diverse T4SSs enable the delivery of multifarious effector proteins to target prokaryotic and eukaryotic cells, mediate DNA export to and uptake from the extracellular milieu, and in rare examples, facilitate transkingdom DNA translocation. Novel mechanisms underlying unilateral nucleic acid transport through the T4SS apparatus, highlighting both functional plasticity and evolutionary adaptations that enable novel capabilities have been elucidated. Ryan et al. 2023 described the molecular mechanisms underscoring DNA translocation through diverse T4SS machineries, emphasizing the architectural features that implement DNA exchange across the bacterial membrane and license transverse DNA release across kingdom boundaries. They further detail how studies have addressed outstanding questions surrounding the mechanisms by which nanomachine architectures and substrate recruitment strategies contribute to T4SS functional diversity (Ryan et al. 2023).

The overall transport reaction catalyzed by IVSP family complexes is thus believed to be:

Protein or nucleoprotein (donor cytoplasm) + ATP (in) → Protein or nucleoprotein (recipient cytoplasm or medium) + ADP (in) + Pi (in).